Caption: Zn2+-dependent signaling in neuronal tolerance. A sublethal preconditioning stimulus can cause a transient accumulation of neuronal free Zn2+. The Zn2+ rise originates mainly from intracellular sources, like neuronal MT-3, and is facilitated by PKC-dependent phosphorylation at serine 32 of MT. Neuronal free Zn2+ can affect several downstream targets. In mediating long-term tolerance, Zn2+ can activate the transcription of Zn2+-regulated genes or can activate a caspase-3 mediated pathway leading to the upregulation of heat shock proteins. In addition, Zn2+ can contribute to immediate homeostatic processes in regulating neuronal excitability by modulating the activity and localization of Kv2.1 channels. Together, Zn2+ plays a central role in several neuroprotective strategies after sublethal ischemia. (To see this illustration in color the reader is referred to the web version of this article at www.liebertonline.com/ars).
Paper: Redox Regulation of Intracellular Zinc: Molecular Signaling in the Life and Death of Neurons. Mandar A. Aras, et al. Antioxid Redox Signal. 2011 Oct 15;15(8):2249-2263. PMC3166180, F5
Pathway figure: Zn2+-dependent signaling in neuronal tolerance
